Organism: Mus musculus
Source: PhosphoSitePlus regulatory sites

Modified sites with a known effect (2):
- T157 phosphorylation: IRSRPPYtDYVSTRW | domain Pkinase | function: enzymatic activity, induced | PMID 15988018
- Y159 phosphorylation: SRPPYTDyVSTRWYR | domain Pkinase | function: enzymatic activity, induced | PMID 15988018

Protein: Cilk1 (ciliogenesis associated kinase 1)
Protein type: EC 2.7.11.22; KINASE; Kinase, protein; Protein kinase, CMGC; Protein kinase, Ser/Thr (non-receptor)
UniProt: Q9JKV2
